Organism: Homo sapiens

Complexes listed under this subunit:
- [this subunit] x6 [PDB; PDB:4nsc, PDB:4nsd]

Subunit: MICU1